Tsga8 (MGI:MGI:1194903)
GO-CAM causal activity model. Organism: Mus musculus.

Annotated activities:
- Tsga8 acts causally upstream of or within spermatid development [mutant phenotype: PMID 33766931]
- Tsga8 acts causally upstream of or within spermatid nucleus differentiation [mutant phenotype: PMID 33766931]
- Tsga8 has no recorded molecular function [no data found: GO_REF:0000015]
Other statements:
- Tsga8 (located in cytoplasm) [direct assay: PMID 10993819]
- Tsga8 (located in nucleus (part of spermatid)) [direct assay: PMID 33766931]
- Tsga8 (located in nucleus) [direct assay: PMID 10993819]